Reaction: NAD+ + H2O + 5-Oxopentanoate <-> NADH + H+ + Glutarate (SABIO-RK)
Pathways: Lysine degradation; Metabolic pathways; Microbial metabolism in diverse environments
KEGG Reaction: R02401
MetaNetX Reaction: MNXR102248
Rhea Reaction: 12064
MetaCyc Reaction: GLUTARATE-SEMIALDEHYDE-DEHYDROGENASE-RXN

Homo sapiens: L-glutamate gamma-semialdehyde dehydrogenase (EC 1.2.1.88).
  NAD+ + 5-Oxopentanoate + H2O => Glutarate + NADH + H+; rate law Michaelis-Menten; pH 7, 25 °C; Vmax 4e-05 mol s^-1 g^-1, concentration(5-Oxopentanoate) 9e-06 to 4e-05 M, Km(5-Oxopentanoate) 1.4e-05 M, concentration(NAD+) 0.0005 M, Vmax/Km(5-Oxopentanoate) 2.85 l g^-1 s^-1
  H2O + 5-Oxopentanoate + NAD+ => Glutarate + NADH + H+; rate law Michaelis-Menten; pH 8.5, 25 °C; Vmax/Km(5-Oxopentanoate) 1.85 l g^-1 s^-1, concentration(5-Oxopentanoate) 1.7e-05 to 0.00027 M, Km(5-Oxopentanoate) 4.4e-05 M, concentration(NAD+) 0.0005 M, Vmax 8.167e-05 mol s^-1 g^-1
  5-Oxopentanoate + H2O + NAD+ => NADH + H+ + Glutarate; rate law Michaelis-Menten; pH 7, 25 °C; concentration(5-Oxopentanoate) 3.5e-05 M, concentration(NAD+) 2e-06 to 0.0021 M, Vmax 2.833e-05 mol s^-1 g^-1, Km(NAD+) 0.03 M
  5-Oxopentanoate + NAD+ + H2O => Glutarate + H+ + NADH; rate law Michaelis-Menten; pH 8.5, 25 °C; Km(NAD+) 1.4e-05 M, Vmax 4.833e-05 mol s^-1 g^-1, concentration(5-Oxopentanoate) 6.6e-05 M, concentration(NAD+) 2e-06 to 0.0021 M